Organism: Homo sapiens
Source: CORUM
Cell line: A549 cells; CV-1 cells
Purification: two hybrid; luminiscence technology
Reference: PMID 9267036

Subunits (2):
- NCOA3 (nuclear receptor coactivator 3): Nuclear receptor coactivator 3
- THRB (thyroid hormone receptor beta): Thyroid hormone receptor beta

Complex: NCOA3-THRB complex
Formation of the NCOA3-THRB complex is enhanced by liothyronine (T3).
Functions: nucleus; positive regulation of DNA-templated transcription; cellular response to thyroid hormone stimulus
Drugs: Using luciferase reporter gene experiments in A549 cells and CV-1 cells, it was shown that liothyronine (T3) increases the transactivation activity of the NCOA3-THRB complex (PMID: 9267036).
